Pathway figure: Kaposi sarcoma-associated herpesvirus K1 activates PI3K/AKT/mTOR signaling thereby activating protein synthesis and survival pathways, while inhibiting apoptotic pathways
Paper: AKTivation of PI3K/AKT/mTOR signaling pathway by KSHV. Aadra P. Bhatt, et al. Front Immunol. 2012;3:401. PMC3539662, F1
Text mining of the figure suggests these Homo sapiens genes: GSK3B, SYK, LYN, MTOR

Caption: Kaposi sarcoma-associated herpesvirus K1 activates PI3K/AKT/mTOR signaling thereby activating protein synthesis and survival pathways, while inhibiting apoptotic pathways. Orange circles denote phosphorylation.
